GlcC regulon
Brucella melitensis 16M, RegPrecise 3

Biological process: Glycolate utilization
Effector: Glycolate
Regulator family: GntR/Others
Regulator locus tag: BMEII1066
Regulog: GlcC - Rhizobiales
Regulator type: Transcription factor
Regulation mode: activator (repressor)
Size: 9 genes in 4 operons
Method: comparative genomics reconstruction; positions are relative to the first gene's start codon

Regulated operons:
- glcD-glcE-glcE-glcF. Site: AAGTGGTAAAAACGATTTACCACTT at -78 (score 7.9). Genes: glcD (BMEII1064): Glycolate dehydrogenase (EC 1.1.99.14), subunit GlcD; glcE (BMEII1063): Glycolate dehydrogenase (EC 1.1.99.14), FAD-binding subunit GlcE; glcE (BMEII1062): Glycolate dehydrogenase (EC 1.1.99.14), FAD-binding subunit GlcE; glcF (BMEII1061): Glycolate dehydrogenase (EC 1.1.99.14), iron-sulfur subunit GlcF.
- lldD. Site: GATTGGTAAAGAAAACTGACCACAA at -33 (score 4.6). Genes: lldD (BMEII0377): L-lactate dehydrogenase (EC 1.1.2.3).
- lysR-glcC. Site: AAGTGGTAAATCGTTTTTACCACTT at -111 (score 6). Genes: lysR (BMEII1065): Transcriptional regulator, LysR family, in glycolate utilization operon; glcC (BMEII1066): Glycolate utilization operon transcriptional activator.
- lldP-lldP. Site: CTCTGGTAAAGTAAGTTTACCAATC at -171 (score 4.5). Genes: lldP (BMEI1232): L-lactate permease; lldP (BMEI1233): L-lactate permease.
